Nrl (MGI:MGI:102567)
Organism: Mus musculus
Type: Gene Ontology causal activity model

Annotated activities:
- Nrl has DNA-binding transcription factor activity [direct assay: PMID 15689355]
- Nrl acts causally upstream of or within positive regulation of gene expression (input Rho) [genetic interaction: PMID 15689355]
- Nrl acts causally upstream of or within regulation of DNA-templated transcription [mutant phenotype: PMID 11694879]
- Nrl acts causally upstream of or within positive regulation of transcription by RNA polymerase II (input Rho) [direct assay: PMID 15689355]
- Nrl acts causally upstream of or within positive regulation of transcription by RNA polymerase II (input Opn1sw) [direct assay: PMID 15689355]
- Nrl acts causally upstream of or within positive regulation of transcription by RNA polymerase II [mutant phenotype: PMID 15163632]
- Nrl acts causally upstream of or within positive regulation of transcription by RNA polymerase II (input Opn1mw) [direct assay: PMID 15689355]
- Nrl acts causally upstream of or within retinal rod cell development [mutant phenotype: PMID 11694879]
- Nrl has promoter-specific chromatin binding [direct assay: PMID 15163632]